Organism: Homo sapiens

Regulation collected from pathway and interaction resources:
- GLI2 (Transcription activator GLI2) activates [this gene product] [ACSN, Wang; PMID 11001584, 11493558, 14555646, 15087129, 15140221, 15520176, 16054035, 16396903, 16406505, 16413481, 16571352, 16880536, 17000779, 17845852, 18497536, 18698484, 18813803, 19049965, 19190345, 20107231, 20143239, 20712011, 9216996, 9609833]
- GLI1 (Transcription activator GLI1) activates [this gene product] [ACSN, SPIKE, Wang; PMID 11001584, 11960000, 12138125, 14555646, 15087129, 15520176, 16054035, 16158046, 16328026, 16396903, 16406505, 16571352, 16880536, 17000779, 17035233, 18813803, 19190345, 19219074, 19736394, 20107231, 21059263, 21442356]
- SHH (Sonic hedgehog protein) inhibits (majority of sources) or activates [this gene product] [BioGRID, CellCall, CellTalkDB, Cui2007, EMBRACE, Fantom5, HINT, HPMR, HPRD, ICELLNET, IntAct, KEGG, KEGG-MEDICUS, Kirouac2010, NetPath, Ramilowski2015, SIGNOR, SPIKE, STRING, SignaLink3, Wang, connectomeDB2020, iTALK; PMID 16867986, 9811851, 16282375, 21339334, 30613383, 19561609, 29954986, 29995851, 30139912, 31127104, 31548691, 31555730, 27647915, 169, 8906787, 14556242, 15618519, 20083481, 23331499]
- GLI3 (Transcription activator GLI3) inhibits (majority of sources) or activates [this gene product] [ACSN, Wang; PMID 11001584, 12435627, 15087129, 16054035, 16169709, 16396903, 16406505, 16413481, 16880536, 17000779, 19032343, 19114989, 19809516, 20107231, 20562908, 21234400, 9216996]
- IHH (Indian hedgehog protein) inhibits (majority of sources) or activates [this gene product] [CancerCellMap, CellTalkDB, Cui2007, EMBRACE, Fantom5, HPMR, HPRD, ICELLNET, KEGG, KEGG-MEDICUS, Kirouac2010, NetPath, Ramilowski2015, SIGNOR, SPIKE, STRING, SignaLink3, Wang, connectomeDB2020, iTALK; PMID 115627869811851, 9811851, 11562786, 29274272, 98, 20083481, 19399989, 23331499]
- DHH (Desert hedgehog protein) activates (majority of sources) or inhibits [this gene product] [CancerCellMap, CellTalkDB, Cellinker, Cui2007, EMBRACE, Fantom5, HPRD, KEGG-MEDICUS, Kirouac2010, NetPath, Ramilowski2015, SPIKE, STRING, SignaLink3, Wang, connectomeDB2020, iTALK; PMID 9811851, 8906787, 20083481, 19399989, 23331499]
- CASP3 (Caspase-3) inhibits [this gene product] [SIGNOR; PMID 12907805, 23074268]
- CASP3 complex inhibits [this gene product] [SIGNOR; PMID 12907805, 23074268]
- CDK1 (Cyclin-dependent kinase 1) acts on [this gene product] [CancerCellMap, HPRD, PhosphoPoint, SPIKE, Wang; PMID 11331587, 1331587]
- GAS1 (Growth arrest-specific protein 1) acts on [this gene product] [ACSN, KEGG; PMID 17848687]
- GPC6 (Glypican-6) activates [this gene product] [SIGNOR; PMID 31756413]
- HIPK2 (Homeodomain-interacting protein kinase 2) acts on [this gene product] [HPRD, PhosphoPoint; PMID 12874272]
- LRP2 (Low-density lipoprotein receptor-related protein 2) activates [this gene product] [SIGNOR; PMID 26872844]
- SLITRK5 (SLIT and NTRK-like protein 5) inhibits [this gene product] [SIGNOR; PMID 34326333]
- GLI3 (Transcription activator GLI3) induces transcription of [this gene product] [ExTRI, GEREDB, HOCOMOCO, KEGG, KEGG-MEDICUS, NTNU.Curated, Pavlidis2021, SIGNOR, DoRothEA confidence C; PMID 10077605, 15087129, 16571352, 17419683, 19860666, 24276242, 28533268]
- GLI1 (Transcription activator GLI1) induces transcription of [this gene product] [ARACNe-GTEx, ExTRI, KEGG, KEGG-MEDICUS, NTNU.Curated, Pavlidis2021, SIGNOR, TFactS, DoRothEA confidence A; PMID 11719506, 15087129, 16571352, 19860666, 21076395]
- GLI2 (Transcription activator GLI2) induces transcription of [this gene product] [ExTRI, GEREDB, KEGG, KEGG-MEDICUS, NTNU.Curated, Pavlidis2021, SIGNOR, TFactS, DoRothEA confidence A; PMID 14691458, 15087129, 16571352, 19574535, 9636069]
- AR (Androgen receptor) regulates transcription of [this gene product] [HTRIdb; PMID 20610535]
- CTNNB1 (Catenin beta-1) induces transcription of [this gene product] [TFactS; PMID 12782598]
- FOXP3 (Forkhead box protein P3) regulates transcription of [this gene product] [HTRIdb; PMID 20554955]
- MEIS1 (Homeobox protein Meis1) induces transcription of [this gene product] [Pavlidis2021; PMID 24496080]
- SMARCB1 (SWI/SNF-related matrix-associated actin-dependent regulator of chromatin subfamily B member 1) represses transcription of [this gene product] [Pavlidis2021; PMID 21076395]
- SOX4 (Transcription factor SOX-4) induces transcription of [this gene product] [ExTRI, NTNU.Curated; PMID 19147588]
- hsa-miR-212-3p targets the mRNA of [this gene product] [miRTarBase; PMID 22357618, 24961235]
- hsa-miR-424-5p targets the mRNA of [this gene product] [miRTarBase; PMID 24967963]
- Small molecules without a cited paper, each acts on [this gene product]: 24775005, 24776445, 444795 [CancerDrugsDB]
- Cleavage at Asp1405 by CASP3 [SIGNOR; PMID 12907805, 23074268]
- Binding partners, no direction known: CLCA2 [Cui2007, Wang]; DAAM1 [Cui2007, Wang]; INO80B [KEGG]; [this gene product] [BioGRID, HINT, NetPath; PMID 31168089, 30139912, 31127104, 31548691, 19502428, 8906787, 9811851]

Intercellular roles and location: adhesion, cell adhesion, cell surface, extracellular, intracellular, plasma membrane, plasma membrane transmembrane, receptor, transmembrane
SIGNOR pathways: Sonic Hedgehog
NetPath pathways: Hedgehog
SignaLink pathways: Hedgehog

Target: PTCH1
Identifier: Q13635
Protein name: Protein patched homolog 1